MNXR175571: 3-methyl-2-oxobutanoate dehydrogenase (2-methylpropanoyl-transferring)

Reaction: an [apo BCAA dehydrogenase E2 protein] N6-S-[2-methylbutanoyl]dihydrolipoyl-L-lysine + CO2 = (S)-3-methyl-2-oxopentanoate + BCAA-dehydrogenase-lipoyl
Mass and charge balanced.
Compounds:
- an [apo BCAA dehydrogenase E2 protein] N6-S-[2-methylbutanoyl]dihydrolipoyl-L-lysine (MNXM10775; metacycM:BCAA-dehydrogenase-2MB-DH-lipoyl), C20H36N2O3S2*2, charge 0, SMILES [*]CC(=O)[C@H](CCCCNC(=O)CCCCC(S)CCSC(=O)C(C)CC)N[*]
- CO2 (MNXM13; chebi:16526), CO2, charge 0, SMILES O=C=O
- (S)-3-methyl-2-oxopentanoate (MNXM1363845; chebi:35146), C6H9O3, charge -1, SMILES CC[C@H](C)C(=O)C(=O)[O-]
- BCAA-dehydrogenase-lipoyl (MNXM727568; seedM:cpd22419), C15H27N2O2S2*2, charge 1, SMILES [*]CC(=O)[C@H](CCCCNC(=O)CCCC[C@H]1CCSS1)[NH2+][*]
EC numbers: 1.2.4.4 (3-methyl-2-oxobutanoate dehydrogenase (2-methylpropanoyl-transferring))

The same reaction in each source database:
- ModelSEED rxn20203 (3-methyl-2-oxobutanoate dehydrogenase (2-methylpropanoyl-transferring); 2-oxoisocaproate dehydrogenase; 2-oxoisovalerate (lipoate) dehydrogenase; 2-oxoisovalerate dehydrogenase; 3-methyl-2-oxobutanoate dehydrogenase (lipoamide); 3-methyl-2-oxobutanoate dehydrogenase [(S)-2-methylbutanoyl-transferring); 3-methyl-2-oxobutanoate:[dihydrolipoyllysine-residue (2-methylpropanoyl)transferase]-lipoyllysine 2-oxidoreductase (decarboxylating, acceptor-2-methylpropanoylating); 3-methyl-2-oxobutanoate:lipoamide oxidoreductase (decarboxylating and acceptor-2-methylpropanoylating); BCKDH; BCOAD; Branched-chain alpha-keto acid decarboxylase; Branched-chain alpha-keto acid dehydrogenase; METHYLVALERATE-RXN.c; alpha-keto-alpha-methylvalerate dehydrogenase; alpha-ketoisocaproate dehydrogenase; alpha-ketoisocaproic dehydrogenase; alpha-ketoisocaproic-alpha-keto-alpha-methylvaleric dehydrogenase; alpha-ketoisovalerate dehydrogenase; alpha-oxoisocaproate dehydrogenase; branched chain keto acid dehydrogenase; branched-chain (-2-oxoacid) dehydrogenase (BCD); branched-chain 2-keto acid dehydrogenase; branched-chain 2-oxo acid dehydrogenase; branched-chain alpha-keto acid dehydrogenase; branched-chain alpha-oxo acid dehydrogenase; branched-chain keto acid dehydrogenase; branched-chain ketoacid dehydrogenase; dehydrogenase, 2-oxoisovalerate (lipoate); dehydrogenase, branched chain alpha-keto acid): H+ + 3MOP + BCAA-dehydrogenase-lipoyl = CO2 + BCAA-dehydrogenase-2MB-DH-lipoyl
- ModelSEED rxn27999 (Branched-chain alpha-keto acid decarboxylase; 2-oxoisocaproate dehydrogenase; 2-oxoisovalerate (lipoate) dehydrogenase; 2-oxoisovalerate dehydrogenase; 3-methyl-2-oxobutanoate dehydrogenase (2-methylpropanoyl-transferring); 3-methyl-2-oxobutanoate dehydrogenase (lipoamide); 3-methyl-2-oxobutanoate dehydrogenase [(S)-2-methylbutanoyl-transferring); 3-methyl-2-oxobutanoate:[dihydrolipoyllysine-residue (2-methylpropanoyl)transferase]-lipoyllysine 2-oxidoreductase (decarboxylating, acceptor-2-methylpropanoylating); 3-methyl-2-oxobutanoate:lipoamide oxidoreductase (decarboxylating and acceptor-2-methylpropanoylating); BCKDH; BCOAD; Branched-chain alpha-keto acid dehydrogenase; METHYLVALERATE-RXN.m; alpha-keto-alpha-methylvalerate dehydrogenase; alpha-ketoisocaproate dehydrogenase; alpha-ketoisocaproic dehydrogenase; alpha-ketoisocaproic-alpha-keto-alpha-methylvaleric dehydrogenase; alpha-ketoisovalerate dehydrogenase; alpha-oxoisocaproate dehydrogenase; branched chain keto acid dehydrogenase; branched-chain (-2-oxoacid) dehydrogenase (BCD); branched-chain 2-keto acid dehydrogenase; branched-chain 2-oxo acid dehydrogenase; branched-chain alpha-keto acid dehydrogenase; branched-chain alpha-oxo acid dehydrogenase; branched-chain keto acid dehydrogenase; branched-chain ketoacid dehydrogenase; dehydrogenase, 2-oxoisovalerate (lipoate); dehydrogenase, branched chain alpha-keto acid): H+ + 3MOP + BCAA-dehydrogenase-lipoyl = CO2 + BCAA-dehydrogenase-2MB-DH-lipoyl
